FR190293 biosynthetic gene cluster (FunBGCs FBGC00599)

Organism: Venustampulla echinocandica BP 5553
Core enzymes: HR-PKS, NRPS

Genes, in cluster order
- PHHYP (BP5553_08798; RDL32342.1; 683 aa, +): hypothetical protein PHHYP
- PHOXY4 (BP5553_08799; RDL32343.1; 332 aa, -): 2OG-Fe(II)-dependent dioxygenase PHOXY4
- PHligase (BP5553_08800; RDL32344.1; 564 aa, +): CoA ligase PHligase
- PHOXY3 (BP5553_08801; RDL32345.1; 328 aa, -): 2OG-Fe(II)-dependent dioxygenase PHOXY3
- PHOXY2 (BP5553_08802; RDL32346.1; 328 aa, +): 2OG-Fe(II)-dependent dioxygenase PHOXY2
- PHHtyB (BP5553_08803; RDL32347.1; 359 aa, +): transaminase PHHtyB
- PHHtyA (BP5553_08804; RDL32348.1; 614 aa, +): isopropyl malate synthase PHHtyA
- PHHtyC (BP5553_08805; RDL32349.1; 372 aa, +): isopropyl malate dehydrogenase PHHtyC
- BP5553_08806 (RDL32350.1; 275 aa, +): sulfotransferase BP5553_08806
- PHP450-1 (BP5553_08807; RDL32351.1; 548 aa, -): cytochrome P450 monooxygenase PHP450-1
- PHP450-2 (BP5553_08808; RDL32352.1; 521 aa, +): cytochrome P450 monooxygenase PHP450-2
- PHHYD (BP5553_08809; RDL32353.1; 304 aa, +): alpha/beta hydrolase PHHYD
- PHOXY1 (BP5553_08810; RDL32354.1; 321 aa, -): 2OG-Fe(II)-dependent dioxygenase PHOXY1
- PHPKS4 (2515 aa, -): polyketide synthase PHPKS4
- PHNRPS4 (BP5553_08811; RDL32355.1; 7230 aa, +): nonribosomal peptide synthetase PHNRPS4
- PHTRT (BP5553_08812; RDL32356.1; 1489 aa, +): ABC transporter PHTRT
- PHHtyD (BP5553_08813; RDL32357.1; 871 aa, -): aconitase PHHtyD

References: PMID 26024901, doi:10.1128/EC.00076-15